Class: enzyme

Ligands:
1. Approved drug: fadrozole (inhibitor, inhibition, non-selective; pKi 8.7; human; PMID 19622340)
2. Approved drug: levoketoconazole (inhibitor, inhibition; pIC50 6.2; bovine; PMID 1495014)
3. Approved drug: metyrapone (inhibitor, inhibition; pIC50 7.8; human; PMID 21129965)
4. Approved drug: osilodrostat (inhibitor, inhibition, non-selective; pIC50 8.5; human; PMID 24899257)
5. (2S,4S)-ketoconazole (inhibitor, inhibition; pIC50 6.9; human; PMID 1495014)
6. azalanstat (inhibitor, inhibition; pKi 7.5; bovine; PMID 8340925)
7. dexfadrostat (inhibitor, inhibition; pIC50 7.1; human; PMID 37827219)
8. lorundrostat (inhibitor, inhibition; pKi 6.3; human; PMID 39152532)
9. vicadrostat (inhibitor, inhibition; pIC50 5.3; human)

Target: CYP11B1
Family: CYP11, CYP17, CYP19, CYP20 and CYP21 families
Genes: human CYP11B1; mouse Cyp11b1; rat Cyp11b1